MNXR155793: Dhea Transport by ABCa11

Reaction: H(+) (MNXM1) [side 1] + ADP (MNXM40333) [side 1] + dehydroepiandrosterone 3-sulfate (MNXM736990) [side 2] + phosphate (MNXM9) [side 1] = ATP (MNXM3) [side 1] + dehydroepiandrosterone 3-sulfate (MNXM736990) [side 1] + H2O (WATER) [side 1]
Mass and charge balanced. Transport between compartments.
Compounds:
- H(+) (MNXM1; mnx:PROTON), H, charge 1, SMILES [H+]
- ADP (MNXM40333; chebi:456216), C10H12N5O10P2, charge -3, SMILES NC1=NC=NC2=C1N=CN2[C@@H]1O[C@H](COP(=O)([O-])OP(=O)([O-])[O-])[C@@H](O)[C@H]1O
- dehydroepiandrosterone 3-sulfate (MNXM736990; chebi:57905), C19H27O5S, charge -1, SMILES C[C@]12CC[C@H](OS(=O)(=O)[O-])CC1=CC[C@@H]1[C@@H]2CC[C@]2(C)C(=O)CC[C@@H]12
- phosphate (MNXM9; chebi:43474), HO4P, charge -2, SMILES [H]OP(=O)([O-])[O-]
- ATP (MNXM3; chebi:30616), C10H12N5O13P3, charge -4, SMILES NC1=NC=NC2=C1N=CN2[C@@H]1O[C@H](COP(=O)([O-])OP(=O)([O-])OP(=O)([O-])[O-])[C@@H](O)[C@H]1O
- H2O (WATER; mnx:WATER), H2O, charge 0, SMILES [H]O[H]

The same reaction in each source database:
- BiGG DHEASABCCte (Dhea Transport by ABCa11): ADP C10H12N5O10P2 [cytosol] + H+ [cytosol] + Phosphate [cytosol] + Dehydroepiandrosterone sulfate [extracellular] = ATP C10H12N5O13P3 [cytosol] + H2O H2O [cytosol] + Dehydroepiandrosterone sulfate [cytosol]
- VMH DHEASABCCte: Water [cytosol] + ATP [cytosol] + 3beta-hydroxyandrost-5-en-17-one 3-sulfate(1-) [cytosol] => h [cytosol] + ADP [cytosol] + hydrogenphosphate [cytosol] + 3beta-hydroxyandrost-5-en-17-one 3-sulfate(1-) [extracellular]
